Target: CCDC59
Organism: Homo sapiens
Identifier: Q9P031
Protein name: Thyroid transcription factor 1-associated protein 26

Regulation collected from pathway and interaction resources:
- TTF1 (Transcription termination factor 1) induces transcription of CCDC59 [ExTRI, NTNU.Curated; PMID 12882447]
- Binding partners, no direction known: APP [HINT, InnateDB; PMID 21244100, 21832049]

Intercellular roles and location: intracellular